ATG33 (SGD:S000004348)
GO-CAM causal activity model. Organism: Saccharomyces cerevisiae S288C.

Annotated activities:
- ATG33 has no recorded molecular function [GO_REF:0000015]
- ATG33 acts in autophagy of mitochondrion [PMID 19793921]
- ATG33 acts in macroautophagy [PMID 19793921]
Other statements:
- ATG33 (located in mitochondrion) [PMID 14562095]